Organism: Homo sapiens
Source: OmniPath curated transcription factor targets

Targets, with the resources that list them (5):
- ABCG1 (ATP binding cassette subfamily G member 1): CollecTRI, DoRothEA, HTRI, HTRIdb; PMID 11500512
- ATP2A2 (ATPase sarcoplasmic/endoplasmic reticulum Ca2+ transporting 2): KEGG-MEDICUS
- GPRC5A (G protein-coupled receptor class C group 5 member A): CollecTRI, DoRothEA, HTRI, HTRIdb; PMID 19279407
- LRP1 (LDL receptor related protein 1): CollecTRI, DoRothEA, HTRI, HTRIdb; PMID 12551936
- MYH6 (myosin heavy chain 6): KEGG-MEDICUS

Transcription factor: RXRB (retinoid X receptor beta)
